ARL15 stabilizes the association between CNNM3 and TRPM7, promoting inhibition of TRPM7 (Human).
Organism: Homo sapiens
Type: Gene Ontology causal activity model
Gene products: ARL15, CNNM3, TRPM7

Steps, upstream to downstream:
1. protein-macromolecule adaptor activity, enabled by ARL15 [direct assay: PMID 36972446]
   input: TRPM7 [PMID 36972446]; CNNM3 [PMID 36972446]
   part of: magnesium ion homeostasis [PMID 36972446]
   directly positively regulates (+) step 2 (CNNM3 transporter inhibitor activity) [direct assay: PMID 36972446]

2. transporter inhibitor activity, enabled by CNNM3 [direct assay: PMID 36972446]
   input: TRPM7 [PMID 36972446]
   occurs in: plasma membrane [PMID 36972446]
   part of: magnesium ion homeostasis [PMID 36972446]
   directly negatively regulates (-) step 3 (TRPM7 magnesium ion transmembrane transporter activity) [direct assay: PMID 36972446]

3. magnesium ion transmembrane transporter activity, enabled by TRPM7 [direct assay: PMID 35561741]
   occurs in: plasma membrane [PMID 35561741]
   part of: magnesium ion homeostasis [PMID 12887921]